MNXR166232: L-seryl-tRNA(Sec) selenium transferase

Reaction: L-seryl-tRNA(Sec) (MNXM1091305) + selenophosphate (MNXM1339) = L-Selenocysteinyl-tRNA(Sec) (MNXM1104770) + phosphate (MNXM9)
Not balanced or not checked.
Compounds:
- L-seryl-tRNA(Sec) (MNXM1091305; rheaG:9742)
- selenophosphate (MNXM1339; chebi:16144), O3PSe, charge -3, SMILES [O-]P([O-])([O-])=[Se]
- L-Selenocysteinyl-tRNA(Sec) (MNXM1104770; biggM:sectrna), C18H30NO17P2Se*3, charge 0, SMILES [*][C@@H]1O[C@H](COP(=O)(O)O[C@H]2[C@@H](O)[C@H]([*])O[C@@H]2COP(=O)(O)O[C@H]2[C@@H](O)[C@H]([*])O[C@@H]2CO)[C@@H](OC(=O)[C@@H](N)C[SeH])[C@H]1O
- phosphate (MNXM9; chebi:43474), HO4P, charge -2, SMILES [H]OP(=O)([O-])[O-]
EC numbers: 2.9.1.1 (L-seryl-tRNA(Sec) selenium transferase)

The same reaction in each source database:
- Rhea 22728: L-seryl-tRNA(Sec) + selenophosphate + H(+) = L-selenocysteinyl-tRNA(Sec) + phosphate
